Complex: AR-NSD1 complex
Species: Homo sapiens
Database: CORUM
Description: NSD1 is a androgen receptor (AR) coregulator with a large molecular mass that can enhance AR transactivation in prostate cancer cells.
Synonyms: AR-ARA267 complex
Functions: nucleus; response to testosterone; positive regulation of DNA-templated transcription; cellular response to steroid hormone stimulus
Drugs: Using luciferase and chloramphenicol acetyltransferase assays in PC-3 and H1299 cells, it was shown that (the non-FDA approved drug) DHT activates the transcription activity of the AR-NSD1 complex (PMID: 11509567).
Cell line: in vitro
Purification: two hybrid; gst pull down
Reference: PMID 11509567

Subunits (2):
- AR (androgen receptor): Androgen receptor
- NSD1 (nuclear receptor binding SET domain protein 1): Histone-lysine N-methyltransferase, H3 lysine-36 specific
